# Mag, myelin-associated glycoprotein (Macaca mulatta)

Lipid-related gene in the LIPID MAPS Proteome Database (LMP012588). Gene ID 29409. UniProt P07722.

Alternate names: myelin-associated glycoprotein; siglec-4a; S-MAG (C-term.); brain neuron cytoplasmic protein 3; sialic acid-binding Ig-like lectin 4a;
Map Location: 1q21
Summary: a cell adhesion molecule involved in axonal-glial and glial-glial interactions [RGD, Feb 2006]
KEGG pathways: Cell adhesion molecules (CAMs)
Reactome pathways: Axonal growth inhibition (RHOA activation); Basigin interactions; Cell surface interactions at the vascular wall; Hemostasis; Signal Transduction; Signalling by NGF; p75 NTR receptor-mediated signalling; p75NTR regulates axonogenesis
GO function: carbohydrate binding (IEA)
GO process: cell adhesion (IEA); substantia nigra development (IEA)
GO component: Schmidt-Lanterman incisure (IEA); integral component of membrane (IEA); paranode region of axon (IEA)
Domains: CD80_C2-set; Immunoglobulin I-set; Immunoglobulin subtype; Immunoglobulin subtype 2; Immunoglobulin-like domain; Immunoglobulin-like fold